SIGLEC11 (Homo sapiens): relations recorded in Comparative Toxicogenomics Database

SIGLEC11 is affected by 2-palmitoylglycerol [PMID 37199045]; S-(1,2-dichlorovinyl)-L-cysteine [PMID 35811015]; aflatoxin B1 [PMID 30157460]; aristolochic acid A [PMID 33212167]; benzo[a]pyrene [PMID 27901495, 30157460]; lipopolysaccharide [PMID 35811015]; valproic acid [PMID 29154799].